Reaction: (5Z)-tetradecenoyl-CoA (MNXM1101197) + NADP(+) (MNXM5) + 2 H2O (WATER) = tetradecanoyl-CoA (MNXM1104283) + H(+) (MNXM1) + O2 (MNXM735438) + NADPH (MNXM738702)
Mass and charge balanced.
Compounds:
- (5Z)-tetradecenoyl-CoA (MNXM1101197; chebi:84650), C35H56N7O17P3S, charge -4, SMILES CCCCCCCC/C=C\CCCC(=O)SCCNC(=O)CCNC(=O)[C@H](O)C(C)(C)COP(=O)([O-])OP(=O)([O-])OC[C@H]1O[C@@H](N2C=NC3=C2N=CN=C3N)[C@H](O)[C@@H]1OP(=O)([O-])[O-]
- NADP(+) (MNXM5; chebi:58349), C21H25N7O17P3, charge -3, SMILES NC(=O)C1=CC=C[N+]([C@@H]2O[C@H](COP(=O)([O-])OP(=O)([O-])OC[C@H]3O[C@@H](N4C=NC5=C4N=CN=C5N)[C@H](OP(=O)([O-])[O-])[C@@H]3O)[C@@H](O)[C@H]2O)=C1
- H2O (WATER; mnx:WATER), H2O, charge 0, SMILES [H]O[H]
- tetradecanoyl-CoA (MNXM1104283; chebi:57385), C35H58N7O17P3S, charge -4, SMILES CCCCCCCCCCCCCC(=O)SCCNC(=O)CCNC(=O)[C@H](O)C(C)(C)COP(=O)([O-])OP(=O)([O-])OC[C@H]1O[C@@H](N2C=NC3=C2N=CN=C3N)[C@H](O)[C@@H]1OP(=O)([O-])[O-]
- H(+) (MNXM1; mnx:PROTON), H, charge 1, SMILES [H+]
- O2 (MNXM735438; chebi:15379), O2, charge 0, SMILES O=O
- NADPH (MNXM738702; chebi:57783), C21H26N7O17P3, charge -4, SMILES NC(=O)C1=CN([C@@H]2O[C@H](COP(=O)([O-])OP(=O)([O-])OC[C@H]3O[C@@H](N4C=NC5=C4N=CN=C5N)[C@H](OP(=O)([O-])[O-])[C@@H]3O)[C@@H](O)[C@H]2O)C=CC1

The same reaction in each source database:
- BiGG: 2 H2O H2O + Nicotinamide adenine dinucleotide phosphate + 5Z-Tetradecenoyl Coenzyme A = H+ + Nicotinamide adenine dinucleotide phosphate - reduced + O2 O2 + Tetradecanoyl-CoA (n-C14:0CoA)
- VMH: O2 + h + Nicotinamide adenine dinucleotide phosphate - reduced + Tetradecanoyl-CoA (n-C14:0CoA) => 2 Water + Nicotinamide adenine dinucleotide phosphate + 5Z-tetradecenoyl-CoA

Names: Stearoyl Coenzyme A 9-Desaturase

Source identifiers: BiGG HMR_2284, VMH HMR_2284
MetaNetX MNXR158489
